An enzyme

Reaction
- ATP + L-glutamate + histamine = products of ATP breakdown + Nalpha-gamma-L-glutamylhistamine

Reactions in KEGG
- ATP + L-Glutamate + Histamine <=> Products of ATP breakdown + N(alpha)-gamma-L-Glutamylhistamine (R07643)

Substrates
- ATP; L-glutamate; histamine

Products
- products of ATP breakdown; Nalpha-gamma-L-glutamylhistamine

This enzyme is gamma-glutamylhistamine synthase.
EC 6.3.2.18
Class: Ligases > Forming carbon-nitrogen bonds > Acid-D-amino-acid ligases (peptide synthases)
Systematic name: L-glutamate:histamine ligase
Also called: gamma-glutaminylhistamine synthetase; gamma-GHA synthetase

History
- EC 6.3.2.18 created 1986

References
- Stein C and Weinreich D. An in vitro characterization of gamma-glutamylhistamine synthetase: a novel enzyme catalyzing histamine metabolism in the central nervous system of the marine mollusk, Aplysia californica. J Neurochem 38:204-14 (1982) PMID:6125565
